Organism: Bacillus cereus (strain G9842)

Sub-pathway: (S)-tetrahydrodipicolinate from L-aspartate
Step 4 of 4: 4-hydroxy-tetrahydrodipicolinate reductase, gene dapB (BCG9842_B3757), UniProt B7IPB0, EC 1.17.1.8
  (S)-2,3,4,5-tetrahydrodipicolinate + NAD(+) + H2O = (2S,4S)-4-hydroxy-2,3,4,5-tetrahydrodipicolinate + NADH + H(+) [RHEA:35323]
  (S)-2,3,4,5-tetrahydrodipicolinate + NADP(+) + H2O = (2S,4S)-4-hydroxy-2,3,4,5-tetrahydrodipicolinate + NADPH + H(+) [RHEA:35331]
  Location: Cytoplasm
  Evidence for the pathway: by sequence model

Sub-pathway: LL-2,6-diaminopimelate from (S)-tetrahydrodipicolinate (acetylase route)
Step 1 of 3: 2,3,4,5-tetrahydropyridine-2,6-dicarboxylate N-acetyltransferase, gene dapH (BCG9842_B1156), UniProt B7IVL8, EC 2.3.1.89
  (S)-2,3,4,5-tetrahydrodipicolinate + acetyl-CoA + H2O = L-2-acetamido-6-oxoheptanedioate + CoA [RHEA:13085]
  Evidence for the pathway: by sequence model
Step 3 of 3: N-acetyldiaminopimelate deacetylase, gene BCG9842_B1157, UniProt B7IVL7, EC 3.5.1.47
  N-acetyl-(2S,6S)-2,6-diaminopimelate + H2O = (2S,6S)-2,6-diaminopimelate + acetate [RHEA:20405]
  Evidence for the pathway: by sequence model

Sub-pathway: DL-2,6-diaminopimelate from LL-2,6-diaminopimelate
Step 1 of 1: Diaminopimelate epimerase, gene dapF (BCG9842_B0166), UniProt B7IMV5, EC 5.1.1.7
  (2S,6S)-2,6-diaminopimelate = meso-2,6-diaminopimelate [RHEA:15393]
  Location: Cytoplasm
  Evidence for the pathway: by sequence model

Pathway: L-lysine biosynthesis via DAP pathway (amino-acid biosynthesis) in Bacillus cereus (strain G9842).
